DUS3L: innate immunity interactions
Curated in InnateDB. Organism: Homo sapiens.

- APP physically associates with DUS3L (physical association). protein array, PMID 21832049